tetrahydroalstonine + reduced [NADPH--hemoprotein reductase] + O2 = dihydroalstonine + oxidized [NADPH--hemoprotein reductase] + 2 H2O + H(+)
Rhea reaction RHEA:58204

Left side:
- tetrahydroalstonine [tetrahydroalstonine(1+)]: CHEBI:142526; formula C21H25N2O3, charge 1; SMILES COC(=O)C1=CO[C@@H](C)[C@@H]2C[NH+]3CCc4c([nH]c5ccccc45)[C@@H]3C[C@H]12
- reduced [NADPH--hemoprotein reductase]: GENERIC:11964; reactive part FMNH2 (CHEBI:57618)
- O2 [dioxygen]: CHEBI:15379; formula O2, charge 0; SMILES O=O
Right side:
- dihydroalstonine [dihydroalstonine(1+)]: CHEBI:142534; formula C21H23N2O3, charge 1; SMILES COC(=O)C1=CO[C@@H](C)[C@@H]2C[N+]3=CCc4c([nH]c5ccccc45)[C@@H]3C[C@H]12
- oxidized [NADPH--hemoprotein reductase]: GENERIC:11965; reactive part FMN (CHEBI:58210)
- H(+) [hydron]: CHEBI:15378; formula H, charge 1; SMILES [H+]
- 2 x H2O [water]: CHEBI:15377; formula H2O, charge 0; SMILES O
Reaction SMILES (left to right): [H][C@@]12C[C@]3([H])C(C(=O)OC)=CO[C@@H](C)[C@]3([H])C[NH+]1CCC1=C2NC2=C1/C=C\C=C\2.CC1=C(C)C=C2C(=C1)NC1=C(NC(=O)NC1=O)N2C[C@H](O)[C@H](O)[C@H](O)COP(=O)([O-])[O-].O=O>>[H][C@@]12C[C@]3([H])C(C(=O)OC)=CO[C@@H](C)[C@]3([H])C[N+]1=CCC1=C2NC2=C1C=CC=C2.CC1=C(C)C=C2C(=C1)/N=C1/C(=O)[N-]C(=O)N=C1N2C[C@H](O)[C@H](O)[C@H](O)COP(=O)([O-])[O-].[H]O[H].[H]O[H].[H+]
Status: approved, chemically balanced.
Comment: RHEA:58204 part of RHEA:58128

Literature: PMID:29942076
